CXCR4-mediated signaling events (part 2 of 4)
Source: NCI Pathway Interaction Database, through Pathway Commons. Organism: Homo sapiens.
Pathway Commons derived these pairs by rule from the database's reactions. Any PMIDs belong to those reactions, and may not test the pair.

Binary relations derived from the pathway's reactions:
- ITCH changes the state of CXCL12, CXCR4 [PMID 11641392]; HGS [PMID 14602072].
- ITK changes the state of ARFGAP1 [PMID 1708307, 8125934, 8316840, 8903320, 9115251, 9388229 and 14 more]; CALM1, CALM2, CALM3 [PMID 1708307, 8125934, 8316840, 8903320, 9115251, 9398617 and 16 more]; CHN2 [PMID 1708307, 8125934, 8316840, 8903320, 9115251, 9398617 and 14 more]; HRAS [PMID 1379346, 1708307, 7637786, 7684828, 7828890, 8125934 and 44 more]; KRAS [PMID 1708307, 8125934, 8316840, 8903320, 9115251, 9398617 and 16 more]; NFATC2 [PMID 1708307, 8125934, 8316840, 8903320, 9115251, 9398617 and 14 more]; NRAS [PMID 1379346, 1708307, 8125934, 8316840, 8903320, 9115251 and 24 more]; PRKCA [PMID 1708307, 7612269, 8034732, 8125934, 8316840, 8319594 and 28 more]; PRKCB [PMID 1708307, 7612269, 8034732, 8125934, 8316840, 8319594 and 22 more]; PRKCD [PMID 1708307, 7499357, 7612269, 7935392, 8034732, 8125934 and 36 more]; PRKCE [PMID 1708307, 7612269, 7737351, 8034732, 8125934, 8316840 and 27 more]; PRKCG [PMID 1708307, 8125934, 8316840, 8319594, 8903320, 9115251 and 16 more]; PRKCH [PMID 1708307, 8125934, 8316840, 8319594, 8903320, 9115251 and 14 more]; PRKCQ [PMID 1708307, 3919143, 7612269, 8034732, 8125934, 8316840 and 29 more]; PRRT2 [PMID 1708307, 8125934, 8316840, 8903320, 9115251, 9398617 and 15 more]; RASGRP1 [PMID 1708307, 7612269, 8034732, 8125934, 8316840, 8903320 and 23 more]; RASGRP2 [PMID 1708307, 7612269, 8034732, 8125934, 8316840, 8903320 and 23 more]; RRAS [PMID 1708307, 8125934, 8316840, 8903320, 9115251, 9228027 and 22 more]; TRPC3 [PMID 1708307, 7612269, 8034732, 8125934, 8316840, 8903320 and 21 more].
- JAK2 changes the state of DAPP1 [PMID 1374684, 1381348, 2466336, 2833705, 7543144, 7556092 and 131 more]; LCK [PMID 1374684, 1381348, 2466336, 2833705, 7543144, 7553885 and 119 more]; PIK3CA [PMID 1375946, 1381348, 1718989, 7499247, 7499365, 7508938 and 58 more]; PIK3CB, PIK3CG, PIK3R6 [PMID 7637810, 8086421, 8090789, 8382774, 9637919, 9722546 and 5 more]; PIK3R1 [PMID 1375946, 1381348, 1718989, 7499247, 7499365, 7508938 and 59 more]; PLEKHA1, PLEKHA2 [PMID 7556092, 8643691, 9111325, 9824312, 9891043, 10499514 and 7 more]; PTK2 [PMID 1883394, 8125934, 9846481, 10583594, 10677043, 10753828 and 15 more]; STAT1 [PMID 1281555, 7510216, 7512451, 7514165, 7521688, 7537214 and 187 more]; STAT3 [PMID 7510216, 7512451, 7521688, 7574495, 7722452, 8140422 and 466 more]; STAT5A [PMID 7521688, 7537213, 7608147, 7720707, 7744007, 8197455 and 182 more]; STAT5B [PMID 7521688, 7537213, 7608147, 7720707, 7744007, 8197455 and 51 more].
- Each of KIRREL1, NPHS1, NPHS2 changes the state of ARFGAP1 [PMID 1708307, 8125934, 8316840, 8903320, 9115251, 9388229 and 14 more]; CALM1, CALM2, CALM3 [PMID 1708307, 8125934, 8316840, 8903320, 9115251, 9398617 and 16 more]; CHN2 [PMID 1708307, 8125934, 8316840, 8903320, 9115251, 9398617 and 14 more]; HRAS [PMID 1379346, 1708307, 7637786, 7684828, 7828890, 8125934 and 44 more]; KRAS [PMID 1708307, 8125934, 8316840, 8903320, 9115251, 9398617 and 16 more]; NFATC2 [PMID 1708307, 8125934, 8316840, 8903320, 9115251, 9398617 and 14 more]; NRAS [PMID 1379346, 1708307, 8125934, 8316840, 8903320, 9115251 and 24 more]; PRKCA [PMID 1708307, 8125934, 8316840, 8319594, 8486706, 8903320 and 22 more]; PRKCB, PRKCG [PMID 1708307, 8125934, 8316840, 8319594, 8903320, 9115251 and 16 more]; PRKCD [PMID 1708307, 7935392, 8125934, 8316840, 8319594, 8903320 and 20 more]; PRKCE [PMID 1708307, 7737351, 8125934, 8316840, 8319594, 8486706 and 20 more]; PRKCH [PMID 1708307, 8125934, 8316840, 8319594, 8903320, 9115251 and 14 more]; PRKCQ [PMID 1708307, 3919143, 8125934, 8316840, 8319594, 8903320 and 20 more]; PRRT2 [PMID 1708307, 8125934, 8316840, 8903320, 9115251, 9398617 and 15 more]; RASGRP1 [PMID 1708307, 8125934, 8316840, 8903320, 9115251, 9398617 and 15 more]; RASGRP2 [PMID 1708307, 8125934, 8316840, 8903320, 9115251, 9398617 and 15 more]; RRAS [PMID 1708307, 8125934, 8316840, 8903320, 9115251, 9228027 and 22 more]; TRPC3 [PMID 1708307, 8125934, 8316840, 8903320, 9115251, 9398617 and 14 more].
- KRAS changes the state of ABI1 [PMID 1652056, 7982920, 8052307, 9029085, 9307042, 9593664 and 38 more]; ABI2, WASF1 [PMID 1652056, 7982920, 8052307, 9029085, 9307042, 9593664 and 25 more]; ADAP1 [PMID 1652056, 7982920, 8052307, 9029085, 9307042, 9593664 and 24 more]; AKT1 [PMID 1652056, 7637810, 7982920, 8052307, 8524413, 8617294 and 63 more]; AKT2, AKT3 [PMID 1652056, 7982920, 8052307, 9029085, 9307042, 9512493 and 24 more]; APC, ARHGEF4 [PMID 1652056, 7982920, 8052307, 9029085, 9307042, 9593664 and 24 more]; ARAP3 [PMID 1652056, 7982920, 8052307, 9029085, 9307042, 9593664 and 24 more]; ARF6 [PMID 1652056, 7982920, 8052307, 9029085, 9307042, 9593664 and 27 more]; BRK1, CYFIP2, NCKAP1 [PMID 1652056, 7982920, 8052307, 9029085, 9307042, 9593664 and 35 more]; BTK, ITK [PMID 1652056, 7982920, 8052307, 9029085, 9307042, 9326591 and 24 more]; CYTH1 [PMID 1652056, 7982920, 8052307, 9029085, 9072969, 9307042 and 25 more]; CYTH2 [PMID 1652056, 7982920, 8052307, 9029085, 9072969, 9307042 and 27 more]; CYTH3 [PMID 1652056, 7982920, 8052307, 9029085, 9072969, 9307042 and 28 more]; DOK1 [PMID 1652056, 7982920, 8052307, 9029085, 9307042, 9593664 and 25 more]; EPS8, SOS1 [PMID 1652056, 7982920, 8052307, 9029085, 9307042, 9593664 and 29 more]; GAB1 [PMID 1652056, 7982920, 8052307, 9029085, 9307042, 9593664 and 28 more]; GSN [PMID 1652056, 7982920, 8052307, 8744948, 9029085, 9307042 and 24 more]; HRAS [PMID 1549362, 1652056, 2116237, 2121370, 2833817, 7637787 and 55 more]; MTOR [PMID 1652056, 7982920, 8052307, 9029085, 9307042, 9593664 and 28 more]; PDPK1 [PMID 1652056, 7982920, 8052307, 9029085, 9307042, 9593664 and 25 more]; PIK3CA [PMID 1652056, 7982920, 8052307, 9029085, 9307042, 9593664 and 23 more]; RAC1 [PMID 1652056, 7627555, 7982920, 8052307, 9029085, 9307042 and 67 more]; SGK1 [PMID 1652056, 7982920, 8052307, 9029085, 9307042, 9593664 and 25 more]; VAV2 [PMID 1652056, 7982920, 8052307, 9029085, 9307042, 9438848 and 25 more]; WASF2 [PMID 1652056, 7982920, 8052307, 9029085, 9307042, 9593664 and 34 more].
- LAT changes the state of ABI1 [PMID 1652056, 7982920, 8052307, 9029085, 9307042, 9593664 and 38 more]; ABI2, WASF1 [PMID 1652056, 7982920, 8052307, 9029085, 9307042, 9593664 and 25 more]; ADAP1 [PMID 1652056, 7982920, 8052307, 9029085, 9307042, 9593664 and 24 more]; AKT1 [PMID 1652056, 7637810, 7982920, 8052307, 8524413, 8617294 and 63 more]; AKT2, AKT3 [PMID 1652056, 7982920, 8052307, 9029085, 9307042, 9512493 and 24 more]; APC, ARHGEF4 [PMID 1652056, 7982920, 8052307, 9029085, 9307042, 9593664 and 24 more]; ARAP3 [PMID 1652056, 7982920, 8052307, 9029085, 9307042, 9593664 and 24 more]; ARF6 [PMID 1652056, 7982920, 8052307, 9029085, 9307042, 9593664 and 27 more]; ARFGAP1 [PMID 1708307, 8125934, 8316840, 8903320, 9115251, 9388229 and 15 more]; BRK1, CYFIP2, NCKAP1 [PMID 1652056, 7982920, 8052307, 9029085, 9307042, 9593664 and 35 more]; BTK, ITK [PMID 1652056, 7518558, 7982920, 8052307, 8629002, 8630736 and 29 more]; CALM1, CALM2, CALM3 [PMID 1708307, 8125934, 8316840, 8903320, 9115251, 9398617 and 17 more]; CHN2 [PMID 1708307, 8125934, 8316840, 8903320, 9115251, 9398617 and 15 more]; CYTH1 [PMID 1652056, 7982920, 8052307, 9029085, 9072969, 9307042 and 25 more]; CYTH2 [PMID 1652056, 7982920, 8052307, 9029085, 9072969, 9307042 and 27 more]; CYTH3 [PMID 1652056, 7982920, 8052307, 9029085, 9072969, 9307042 and 28 more]; DOK1 [PMID 1652056, 7982920, 8052307, 9029085, 9307042, 9593664 and 25 more]; EPS8, SOS1 [PMID 1652056, 7982920, 8052307, 9029085, 9307042, 9593664 and 29 more]; GAB1 [PMID 1652056, 7982920, 8052307, 9029085, 9307042, 9593664 and 28 more]; GSN [PMID 1652056, 7982920, 8052307, 8744948, 9029085, 9307042 and 24 more]; HRAS [PMID 1371879, 1377053, 1379346, 1549362, 1569084, 1652056 and 202 more]; KRAS [PMID 1371879, 1377053, 1569084, 1708307, 1721591, 1898771 and 118 more]; MTOR [PMID 1652056, 7982920, 8052307, 9029085, 9307042, 9593664 and 27 more]; NFATC2 [PMID 1708307, 8125934, 8316840, 8903320, 9115251, 9398617 and 15 more]; NRAS [PMID 1371879, 1377053, 1379346, 1569084, 1708307, 1721591 and 126 more]; PDPK1 [PMID 1652056, 7982920, 8052307, 9029085, 9307042, 9593664 and 25 more]; PIK3CA [PMID 1652056, 7982920, 8052307, 9029085, 9307042, 9593664 and 23 more]; PRKCA [PMID 1708307, 7612269, 8034732, 8125934, 8316840, 8319594 and 29 more]; PRKCB [PMID 1708307, 7612269, 8034732, 8125934, 8316840, 8319594 and 23 more]; PRKCD [PMID 1708307, 7499357, 7612269, 7935392, 8034732, 8125934 and 37 more].
- Each of LAT, LCP2 changes the state of PRKCE [PMID 1708307, 7612269, 7737351, 8034732, 8125934, 8316840 and 28 more]; PRKCG [PMID 1708307, 8125934, 8316840, 8319594, 8903320, 9115251 and 17 more]; PRKCH [PMID 1708307, 8125934, 8316840, 8319594, 8903320, 9115251 and 15 more]; PRKCQ [PMID 1708307, 3919143, 7612269, 8034732, 8125934, 8316840 and 30 more]; PRRT2 [PMID 1708307, 8125934, 8316840, 8903320, 9115251, 9398617 and 16 more]; RAC1 [PMID 1652056, 7627555, 7982920, 8052307, 8990121, 9029085 and 84 more]; RASGRP1 [PMID 1708307, 7612269, 8034732, 8125934, 8316840, 8903320 and 24 more]; RASGRP2 [PMID 1708307, 7612269, 8034732, 8125934, 8316840, 8903320 and 24 more]; RRAS [PMID 1708307, 8125934, 8316840, 8903320, 9115251, 9228027 and 23 more]; SGK1 [PMID 1652056, 7982920, 8052307, 9029085, 9307042, 9593664 and 25 more]; TRPC3 [PMID 1708307, 7612269, 8034732, 8125934, 8316840, 8903320 and 22 more]; VAV2 [PMID 1652056, 7982920, 8052307, 9029085, 9307042, 9438848 and 25 more]; WASF2 [PMID 1652056, 7982920, 8052307, 9029085, 9307042, 9593664 and 34 more].
- LCK changes the state of ABI1 [PMID 1374684, 1381348, 1652056, 2466336, 2833705, 7543144 and 163 more]; ABI2, WASF1 [PMID 1374684, 1381348, 1652056, 2466336, 2833705, 7543144 and 151 more]; ADAP1 [PMID 1652056, 7982920, 8052307, 9029085, 9307042, 9593664 and 24 more]; AKT1 [PMID 1374684, 1381348, 1652056, 2466336, 2833705, 7543144 and 186 more]; AKT2 [PMID 1374684, 1381348, 1652056, 2466336, 2833705, 7543144 and 152 more]; AKT3 [PMID 1374684, 1381348, 1652056, 2466336, 2833705, 7543144 and 147 more]; APC, ARHGEF4 [PMID 1652056, 7982920, 8052307, 9029085, 9307042, 9593664 and 24 more]; ARAP3 [PMID 1652056, 7982920, 8052307, 9029085, 9307042, 9593664 and 24 more]; ARF6 [PMID 1652056, 7982920, 8052307, 9029085, 9307042, 9593664 and 27 more]; ARFGAP1 [PMID 1708307, 8125934, 8316840, 8903320, 9115251, 9388229 and 14 more]; BRK1, CYFIP2, NCKAP1, WASF2 [PMID 1374684, 1381348, 1652056, 2466336, 2833705, 7543144 and 159 more]; BTK [PMID 1374684, 1381348, 1652056, 1708307, 2466336, 2833705 and 166 more]; CALM1, CALM2, CALM3 [PMID 1708307, 1883394, 8125934, 8316840, 8903320, 9115251 and 31 more]; CHN2 [PMID 1708307, 8125934, 8316840, 8903320, 9115251, 9398617 and 17 more]; CYTH1 [PMID 1652056, 7982920, 8052307, 9029085, 9072969, 9307042 and 25 more]; CYTH2 [PMID 1652056, 7982920, 8052307, 9029085, 9072969, 9307042 and 27 more]; CYTH3 [PMID 1652056, 7982920, 8052307, 9029085, 9072969, 9307042 and 28 more]; DOK1 [PMID 1652056, 7982920, 8052307, 9029085, 9307042, 9593664 and 26 more]; EPS8 [PMID 1652056, 7982920, 8052307, 9029085, 9307042, 9593664 and 29 more]; GAB1 [PMID 1374684, 1381348, 1652056, 2466336, 2833705, 7543144 and 147 more]; GSN [PMID 1652056, 7982920, 8052307, 8744948, 9029085, 9307042 and 24 more]; HRAS [PMID 1379346, 1460037, 1532814, 1549362, 1652056, 1708307 and 110 more]; ITK [PMID 1374684, 1381348, 1652056, 2466336, 2833705, 7524075 and 162 more]; KRAS [PMID 1460037, 1532814, 1708307, 8125934, 8316840, 8903320 and 21 more]; MTOR [PMID 1652056, 7982920, 8052307, 9029085, 9307042, 9593664 and 27 more]; NFATC2 [PMID 1708307, 1883394, 8125934, 8316840, 8903320, 9115251 and 32 more]; NRAS [PMID 1379346, 1460037, 1532814, 1708307, 8125934, 8316840 and 29 more]; PDPK1 [PMID 1374684, 1381348, 1652056, 2466336, 2833705, 7543144 and 146 more]; PIK3CA [PMID 1652056, 7544353, 7629060, 7982920, 8034624, 8034711 and 38 more]; PRKCA [PMID 1708307, 1883394, 8125934, 8316840, 8319594, 8486706 and 37 more].
- LCK changes the state of PRKCB [PMID 1708307, 1883394, 7737351, 8125934, 8316840, 8319594 and 34 more]; PRKCD [PMID 1708307, 1883394, 7935392, 8125934, 8316840, 8319594 and 38 more]; PRKCE [PMID 1708307, 7737351, 8125934, 8316840, 8319594, 8486706 and 20 more]; PRKCG [PMID 1708307, 1883394, 8125934, 8316840, 8319594, 8903320 and 31 more]; PRKCH [PMID 1708307, 8125934, 8316840, 8319594, 8903320, 9115251 and 14 more]; PRKCQ [PMID 1708307, 3919143, 8125934, 8316840, 8319594, 8903320 and 24 more]; PRRT2 [PMID 1708307, 1883394, 8125934, 8316840, 8903320, 9115251 and 30 more]; PTK2 [PMID 1883394, 8125934, 9846481, 10446041, 10583594, 10677043 and 17 more]; RAC1 [PMID 1374684, 1381348, 1652056, 2466336, 2833705, 7543144 and 207 more]; RASGRP1 [PMID 1708307, 8125934, 8316840, 8903320, 9115251, 9398617 and 15 more]; RASGRP2 [PMID 1708307, 1883394, 8125934, 8316840, 8903320, 9115251 and 30 more]; RRAS [PMID 1708307, 7997267, 8125934, 8316840, 8903320, 9032297 and 26 more]; SGK1 [PMID 1652056, 7982920, 8052307, 9029085, 9307042, 9593664 and 25 more]; SOS1 [PMID 1374684, 1381348, 1652056, 1708307, 2466336, 2833705 and 177 more]; TRPC3 [PMID 1708307, 8125934, 8316840, 8903320, 9115251, 9398617 and 14 more]; VAV2 [PMID 1374684, 1381348, 1652056, 1708307, 2466336, 2833705 and 163 more].
- LCP2 changes the state of ABI1 [PMID 1652056, 7982920, 8052307, 9029085, 9307042, 9593664 and 38 more]; ABI2, WASF1 [PMID 1652056, 7982920, 8052307, 9029085, 9307042, 9593664 and 25 more]; ADAP1 [PMID 1652056, 7982920, 8052307, 9029085, 9307042, 9593664 and 24 more]; AKT1 [PMID 1652056, 7637810, 7982920, 8052307, 8524413, 8617294 and 63 more]; AKT2, AKT3 [PMID 1652056, 7982920, 8052307, 9029085, 9307042, 9512493 and 24 more]; APC, ARHGEF4 [PMID 1652056, 7982920, 8052307, 9029085, 9307042, 9593664 and 24 more]; ARAP3 [PMID 1652056, 7982920, 8052307, 9029085, 9307042, 9593664 and 24 more]; ARF6 [PMID 1652056, 7982920, 8052307, 9029085, 9307042, 9593664 and 27 more]; ARFGAP1 [PMID 1708307, 8125934, 8316840, 8903320, 9115251, 9388229 and 15 more]; BRK1, CYFIP2, NCKAP1 [PMID 1652056, 7982920, 8052307, 9029085, 9307042, 9593664 and 35 more]; BTK, ITK [PMID 1652056, 7518558, 7982920, 8052307, 8629002, 8630736 and 29 more]; CALM1, CALM2, CALM3 [PMID 1708307, 8125934, 8316840, 8903320, 9115251, 9398617 and 17 more]; CHN2 [PMID 1708307, 8125934, 8316840, 8903320, 9115251, 9398617 and 15 more]; CYTH1 [PMID 1652056, 7982920, 8052307, 9029085, 9072969, 9307042 and 25 more]; CYTH2 [PMID 1652056, 7982920, 8052307, 9029085, 9072969, 9307042 and 27 more]; CYTH3 [PMID 1652056, 7982920, 8052307, 9029085, 9072969, 9307042 and 28 more]; DOK1 [PMID 1652056, 7982920, 8052307, 9029085, 9307042, 9593664 and 25 more]; EPS8, SOS1 [PMID 1652056, 7982920, 8052307, 9029085, 9307042, 9593664 and 29 more]; GAB1 [PMID 1652056, 7982920, 8052307, 9029085, 9307042, 9593664 and 28 more]; GSN [PMID 1652056, 7982920, 8052307, 8744948, 9029085, 9307042 and 24 more]; HRAS [PMID 1379346, 1549362, 1652056, 1708307, 2116237, 2121370 and 106 more]; KRAS [PMID 1708307, 8125934, 8316840, 8903320, 9115251, 9398617 and 17 more]; MTOR [PMID 1652056, 7982920, 8052307, 9029085, 9307042, 9593664 and 27 more]; NFATC2 [PMID 1708307, 8125934, 8316840, 8903320, 9115251, 9398617 and 15 more]; NRAS [PMID 1379346, 1708307, 8125934, 8316840, 8903320, 9115251 and 25 more]; PDPK1 [PMID 1652056, 7982920, 8052307, 9029085, 9307042, 9593664 and 25 more]; PIK3CA [PMID 1652056, 7982920, 8052307, 9029085, 9307042, 9593664 and 23 more]; PRKCA [PMID 1708307, 7612269, 8034732, 8125934, 8316840, 8319594 and 29 more]; PRKCB [PMID 1708307, 7612269, 8034732, 8125934, 8316840, 8319594 and 23 more]; PRKCD [PMID 1708307, 7499357, 7612269, 7935392, 8034732, 8125934 and 37 more].
- LIMK1 changes the state of CFL1 [PMID 8824278, 10436159, 10559936, 10613909, 10644754, 11018042 and 111 more].
- LYN changes the state of ARFGAP1 [PMID 1319997, 1708307, 2558572, 3144974, 8125934, 8316840 and 21 more]; CALM1, CALM2, CALM3 [PMID 1319997, 1708307, 2558572, 3144974, 8125934, 8316840 and 23 more]; CHN2 [PMID 1319997, 1708307, 2558572, 3144974, 8125934, 8316840 and 21 more]; HRAS [PMID 1319997, 1371879, 1377053, 1379346, 1569084, 1708307 and 150 more]; KRAS [PMID 1319997, 1371879, 1377053, 1569084, 1708307, 1721591 and 130 more]; NFATC2 [PMID 1319997, 1708307, 2558572, 3144974, 8125934, 8316840 and 21 more]; NRAS [PMID 1319997, 1371879, 1377053, 1379346, 1569084, 1708307 and 134 more]; PRKCA [PMID 1319997, 1334462, 1708307, 2196173, 2558572, 3144974 and 38 more]; PRKCB [PMID 1319997, 1334462, 1708307, 2196173, 2558572, 3144974 and 32 more]; PRKCD [PMID 1319997, 1334462, 1708307, 2196173, 2558572, 3144974 and 47 more]; PRKCE [PMID 1319997, 1334462, 1708307, 2196173, 2558572, 3144974 and 37 more]; PRKCG [PMID 1319997, 1708307, 2558572, 3144974, 8125934, 8316840 and 23 more]; PRKCH [PMID 1319997, 1708307, 2558572, 3144974, 8125934, 8316840 and 21 more]; PRKCQ [PMID 1319997, 1334462, 1708307, 2196173, 2558572, 3144974 and 39 more]; PRRT2 [PMID 1319997, 1708307, 2558572, 3144974, 8125934, 8316840 and 22 more]; RASGRP1 [PMID 1319997, 1334462, 1708307, 2196173, 2558572, 3144974 and 33 more]; RASGRP2 [PMID 1319997, 1334462, 1708307, 2196173, 2558572, 3144974 and 33 more]; RRAS [PMID 1319997, 1708307, 2558572, 3144974, 8125934, 8316840 and 29 more]; TRPC3 [PMID 1319997, 1334462, 1708307, 2196173, 2558572, 3144974 and 31 more].
- MTOR changes the state of AKT1 [PMID 8978681, 9228007, 9445477, 9690513, 9722592, 10377409 and 1279 more].
- NRAS changes the state of ABI1 [PMID 1652056, 7982920, 8052307, 9029085, 9307042, 9593664 and 38 more]; ABI2, WASF1 [PMID 1652056, 7982920, 8052307, 9029085, 9307042, 9593664 and 25 more]; ADAP1 [PMID 1652056, 7982920, 8052307, 9029085, 9307042, 9593664 and 24 more]; AKT1 [PMID 1652056, 7637810, 7982920, 8052307, 8524413, 8617294 and 63 more]; AKT2, AKT3 [PMID 1652056, 7982920, 8052307, 9029085, 9307042, 9512493 and 24 more]; APC, ARHGEF4 [PMID 1652056, 7982920, 8052307, 9029085, 9307042, 9593664 and 24 more]; ARAP3 [PMID 1652056, 7982920, 8052307, 9029085, 9307042, 9593664 and 24 more]; ARF6 [PMID 1652056, 7982920, 8052307, 9029085, 9307042, 9593664 and 27 more]; BRK1, CYFIP2, NCKAP1 [PMID 1652056, 7982920, 8052307, 9029085, 9307042, 9593664 and 35 more]; BTK, ITK [PMID 1652056, 7982920, 8052307, 9029085, 9307042, 9326591 and 24 more]; CYTH1 [PMID 1652056, 7982920, 8052307, 9029085, 9072969, 9307042 and 25 more]; CYTH2 [PMID 1652056, 7982920, 8052307, 9029085, 9072969, 9307042 and 27 more]; CYTH3 [PMID 1652056, 7982920, 8052307, 9029085, 9072969, 9307042 and 28 more]; DOK1 [PMID 1652056, 7982920, 8052307, 9029085, 9307042, 9593664 and 25 more]; EPS8, SOS1 [PMID 1652056, 7982920, 8052307, 9029085, 9307042, 9593664 and 29 more]; GAB1 [PMID 1652056, 7982920, 8052307, 9029085, 9307042, 9593664 and 28 more]; GSN [PMID 1652056, 7982920, 8052307, 8744948, 9029085, 9307042 and 24 more]; HRAS [PMID 1549362, 1652056, 2116237, 2121370, 2833817, 7637787 and 55 more]; MTOR [PMID 1652056, 7982920, 8052307, 9029085, 9307042, 9593664 and 27 more]; PDPK1 [PMID 1652056, 7982920, 8052307, 9029085, 9307042, 9593664 and 25 more]; PIK3CA [PMID 1652056, 7982920, 8052307, 9029085, 9307042, 9593664 and 23 more]; RAC1 [PMID 1652056, 7627555, 7982920, 8052307, 9029085, 9307042 and 67 more]; SGK1 [PMID 1652056, 7982920, 8052307, 9029085, 9307042, 9593664 and 25 more]; VAV2 [PMID 1652056, 7982920, 8052307, 9029085, 9307042, 9438848 and 25 more]; WASF2 [PMID 1652056, 7982920, 8052307, 9029085, 9307042, 9593664 and 34 more].
- PDGFB changes the state of ABI1 [PMID 1374684, 1381348, 1652056, 2466336, 2833705, 7543144 and 163 more]; ABI2, WASF1 [PMID 1374684, 1381348, 1652056, 2466336, 2833705, 7543144 and 151 more]; ADAP1 [PMID 1652056, 7982920, 8052307, 9029085, 9307042, 9593664 and 24 more]; AKT1 [PMID 1374684, 1381348, 1652056, 2466336, 2833705, 7543144 and 185 more]; AKT2 [PMID 1374684, 1381348, 1652056, 2466336, 2833705, 7543144 and 149 more]; AKT3 [PMID 1374684, 1381348, 1652056, 2466336, 2833705, 7543144 and 144 more]; APC, ARHGEF4 [PMID 1652056, 7982920, 8052307, 9029085, 9307042, 9593664 and 24 more]; ARAP3 [PMID 1652056, 7982920, 8052307, 9029085, 9307042, 9593664 and 24 more]; ARF6 [PMID 1652056, 7982920, 8052307, 9029085, 9307042, 9593664 and 27 more]; ARFGAP1 [PMID 1708307, 8125934, 8316840, 8903320, 9115251, 9388229 and 14 more]; BRK1, CYFIP2, NCKAP1, WASF2 [PMID 1374684, 1381348, 1652056, 2466336, 2833705, 7543144 and 159 more]; BTK [PMID 1374684, 1381348, 1652056, 2466336, 2833705, 7543144 and 159 more]; CALM1 [PMID 1708307, 8125934, 8316840, 8903320, 9115251, 9398617 and 19 more]; CALM2, CALM3 [PMID 1708307, 8125934, 8316840, 8903320, 9115251, 9398617 and 16 more]; CHN2 [PMID 1708307, 8125934, 8316840, 8903320, 9115251, 9398617 and 14 more]; CYTH1 [PMID 1652056, 7982920, 8052307, 9029085, 9072969, 9307042 and 25 more]; CYTH2 [PMID 1652056, 7982920, 8052307, 9029085, 9072969, 9307042 and 27 more]; CYTH3 [PMID 1652056, 7982920, 8052307, 9029085, 9072969, 9307042 and 28 more]; DOK1 [PMID 1652056, 7982920, 8052307, 9029085, 9307042, 9593664 and 26 more]; EPS8 [PMID 1652056, 7982920, 8052307, 9029085, 9307042, 9593664 and 29 more]; GAB1 [PMID 1374684, 1381348, 1652056, 2466336, 2833705, 7543144 and 147 more]; GSN [PMID 1652056, 7982920, 8052307, 8744948, 9029085, 9307042 and 24 more]; HRAS [PMID 1371879, 1377053, 1379346, 1549362, 1569084, 1652056 and 212 more]; ITK [PMID 1374684, 1381348, 1652056, 2466336, 2833705, 7543144 and 147 more]; KRAS [PMID 1371879, 1377053, 1569084, 1708307, 1721591, 1898771 and 128 more]; MTOR [PMID 1652056, 7982920, 8052307, 9029085, 9307042, 9593664 and 27 more]; NFATC2 [PMID 1708307, 8125934, 8316840, 8903320, 9115251, 9398617 and 14 more]; NRAS [PMID 1371879, 1377053, 1379346, 1569084, 1708307, 1721591 and 136 more]; PDPK1 [PMID 1374684, 1381348, 1652056, 2466336, 2833705, 7543144 and 146 more]; PIK3CA [PMID 1652056, 7637810, 7982920, 8052307, 8086421, 8090789 and 32 more].
- PDGFB changes the state of PIK3CB, PIK3CG, PIK3R6 [PMID 7637810, 8086421, 8090789, 8382774, 9637919, 9722546 and 5 more]; PIK3R1 [PMID 7637810, 8086421, 8090789, 8382774, 9637919, 9722546 and 6 more]; PRKCA [PMID 1708307, 8125934, 8316840, 8319594, 8486706, 8903320 and 22 more]; PRKCB, PRKCG [PMID 1708307, 8125934, 8316840, 8319594, 8903320, 9115251 and 16 more]; PRKCD [PMID 1708307, 7935392, 8125934, 8316840, 8319594, 8903320 and 20 more]; PRKCE [PMID 1708307, 7737351, 8125934, 8316840, 8319594, 8486706 and 20 more]; PRKCH [PMID 1708307, 8125934, 8316840, 8319594, 8903320, 9115251 and 14 more]; PRKCQ [PMID 1708307, 3919143, 8125934, 8316840, 8319594, 8903320 and 20 more]; PRRT2 [PMID 1708307, 8125934, 8316840, 8903320, 9115251, 9398617 and 15 more]; RAC1 [PMID 1374684, 1381348, 1652056, 2466336, 2833705, 7543144 and 254 more]; RASGRP1 [PMID 1708307, 8125934, 8316840, 8903320, 9115251, 9398617 and 15 more]; RASGRP2 [PMID 1708307, 8125934, 8316840, 8903320, 9115251, 9398617 and 15 more]; RRAS [PMID 1708307, 8125934, 8316840, 8903320, 9115251, 9228027 and 22 more]; SGK1 [PMID 1652056, 7982920, 8052307, 9029085, 9307042, 9593664 and 25 more]; SOS1 [PMID 1374684, 1381348, 1652056, 2466336, 2833705, 7543144 and 167 more]; TRPC3 [PMID 1708307, 8125934, 8316840, 8903320, 9115251, 9398617 and 14 more]; VAV2 [PMID 1374684, 1381348, 1652056, 2466336, 2833705, 7543144 and 155 more].